MNXR198529: Valine dehydrogenase

Reaction: NADH + 3-methyl-2-oxopentanoate + H(+) + NH4(+) = L-isoleucine + NAD(+) + H2O
Mass and charge balanced.
Compounds:
- NADH (MNXM10; chebi:57945), C21H27N7O14P2, charge -2, SMILES NC(=O)C1=CN([C@@H]2O[C@H](COP(=O)([O-])OP(=O)([O-])OC[C@H]3O[C@@H](N4C=NC5=C4N=CN=C5N)[C@H](O)[C@@H]3O)[C@@H](O)[C@H]2O)C=CC1
- 3-methyl-2-oxopentanoate (MNXM1363844; chebi:28654), C6H9O3, charge -1, SMILES CCC(C)C(=O)C(=O)[O-]
- H(+) (MNXM1; mnx:PROTON), H, charge 1, SMILES [H+]
- NH4(+) (MNXM729302; chebi:28938), H4N, charge 1, SMILES [H][N+]([H])([H])[H]
- L-isoleucine (MNXM728337; chebi:58045), C6H13NO2, charge 0, SMILES CC[C@H](C)[C@H]([NH3+])C(=O)[O-]
- NAD(+) (MNXM8; chebi:57540), C21H26N7O14P2, charge -1, SMILES NC(=O)C1=CC=C[N+]([C@@H]2O[C@H](COP(=O)([O-])OP(=O)([O-])OC[C@H]3O[C@@H](N4C=NC5=C4N=CN=C5N)[C@H](O)[C@@H]3O)[C@@H](O)[C@H]2O)=C1
- H2O (WATER; mnx:WATER), H2O, charge 0, SMILES [H]O[H]
EC numbers: 1.4.1.20 (phenylalanine dehydrogenase); 1.4.1.8 (valine dehydrogenase (NADP(+)))

The same reaction in each source database:
- BiGG ILEDHr_1 (Valine dehydrogenase): (S)-3-Methyl-2-oxopentanoate + H+ + Nicotinamide adenine dinucleotide - reduced + Ammonium = H2O H2O + L-Isoleucine + Nicotinamide adenine dinucleotide
- SABIO-RK 7740: NAD+ + H2O + L-Isoleucine = NADH + H+ + NH3 + 3-Methyl-2-oxopentanoate
